asiatic acid
Homo sapiens, Comparative Toxicogenomics Database, MeSH C017032

Asiatic acid results in decreased expression of mRNA:
- MMP1, SP1 (PMID 38567545)

Asiatic acid results in decreased expression of protein:
- MMP1, SP1 (PMID 38567545)

Asiatic acid results in decreased phosphorylation of protein:
- AKT1 (PMID 38567545)

Interactions in context:
- Wortmannin promotes the reaction [asiatic acid results in decreased phosphorylation of AKT1 protein] (PMID 38567545)
- asiatic acid inhibits the reaction [Glucose results in increased expression of BAX mRNA] (PMID 30802477)
- [Carnosine co-treated with asiatic acid] inhibits the reaction [Glucose results in increased expression of BAX mRNA] (PMID 30802477)
- asiatic acid inhibits the reaction [Glucose results in decreased expression of BCL2 mRNA] (PMID 30802477)
- asiatic acid promotes the reaction [Carnosine inhibits the reaction [Glucose results in decreased expression of BCL2 mRNA]] (PMID 30802477)
- Carnosine promotes the reaction [asiatic acid inhibits the reaction [Glucose results in decreased expression of BCL2 mRNA]] (PMID 30802477)
- asiatic acid inhibits the reaction [Glucose results in increased activity of CASP3 protein] (PMID 30802477)
- [Carnosine co-treated with asiatic acid] inhibits the reaction [Glucose results in increased activity of CASP3 protein] (PMID 30802477)
- asiatic acid inhibits the reaction [Glucose results in increased secretion of IL1B protein] (PMID 30802477)
- [Carnosine co-treated with asiatic acid] inhibits the reaction [Glucose results in increased secretion of IL1B protein] (PMID 30802477)
- asiatic acid inhibits the reaction [Glucose results in increased secretion of IL6 protein] (PMID 30802477)
- [Carnosine co-treated with asiatic acid] inhibits the reaction [Glucose results in increased secretion of IL6 protein] (PMID 30802477)
- asiatic acid inhibits the reaction [SP1 protein results in increased expression of MMP1 protein] (PMID 38567545)
- Wortmannin promotes the reaction [asiatic acid results in decreased expression of MMP1 mRNA] (PMID 38567545)
- Wortmannin promotes the reaction [asiatic acid results in decreased expression of MMP1 protein] (PMID 38567545)
- [Glutamic Acid co-treated with asiatic acid] results in increased expression of PPARGC1A protein (PMID 22447225)
- Wortmannin promotes the reaction [asiatic acid results in decreased expression of SP1 mRNA] (PMID 38567545)
- Wortmannin promotes the reaction [asiatic acid results in decreased expression of SP1 protein] (PMID 38567545)
- asiatic acid inhibits the reaction [Glucose results in increased secretion of TNF protein] (PMID 30802477)
- asiatic acid promotes the reaction [Carnosine inhibits the reaction [Glucose results in increased secretion of TNF protein]] (PMID 30802477)
- Carnosine promotes the reaction [asiatic acid inhibits the reaction [Glucose results in increased secretion of TNF protein]] (PMID 30802477)
- asiatic acid inhibits the reaction [Hydrogen Peroxide results in increased expression of VDAC1 mRNA] (PMID 18802751)
- asiatic acid inhibits the reaction [Rotenone results in increased expression of VDAC1 mRNA] (PMID 18802751)
- asiatic acid inhibits the reaction [Rotenone results in increased expression of VDAC1 protein] (PMID 18802751)

Effects on cell and tissue processes:
- asiatic acid inhibits the reaction [Glutamic Acid results in increased apoptotic chromosome condensation], in Neurons, Cell Line, Tumor (PMID 22447225)
- asiatic acid inhibits the reaction [Glutamic Acid results in increased apoptotic process], in Neurons, Cell Line, Tumor (PMID 22447225)
- asiatic acid inhibits the reaction [SP1 protein results in increased cell chemotaxis], in Bone and Bones, Cell Line, Tumor (PMID 38567545)
- asiatic acid results in decreased cell chemotaxis, in Bone and Bones, Cell Line, Tumor (PMID 38567545)
- MMP1 protein inhibits the reaction [asiatic acid results in decreased cell chemotaxis], in Bone and Bones, Cell Line, Tumor (PMID 38567545)
- Wortmannin promotes the reaction [asiatic acid results in decreased cell chemotaxis], in Bone and Bones, Cell Line, Tumor (PMID 38567545)
- asiatic acid inhibits the reaction [SP1 protein results in increased cell migration], in Bone and Bones, Cell Line, Tumor (PMID 38567545)
- asiatic acid results in decreased cell migration, in Bone and Bones, Cell Line, Tumor (PMID 38567545)
- MMP1 protein inhibits the reaction [asiatic acid results in decreased cell migration], in Bone and Bones, Cell Line, Tumor (PMID 38567545)
- Wortmannin promotes the reaction [asiatic acid results in decreased cell migration], in Bone and Bones, Cell Line, Tumor (PMID 38567545)
- asiatic acid inhibits the reaction [Glutamic Acid results in decreased cellular metabolic process], in Neurons, Cell Line, Tumor (PMID 22447225)
- asiatic acid inhibits the reaction [Glucose results in increased cellular response to DNA damage stimulus], in Human Umbilical Vein Endothelial Cells, Mitochondrial Membranes (PMID 30802477)
- asiatic acid promotes the reaction [Carnosine inhibits the reaction [Glucose results in increased cellular response to DNA damage stimulus]], in Human Umbilical Vein Endothelial Cells, Mitochondrial Membranes (PMID 30802477)
- Carnosine promotes the reaction [asiatic acid inhibits the reaction [Glucose results in increased cellular response to DNA damage stimulus]], in Human Umbilical Vein Endothelial Cells, Mitochondrial Membranes (PMID 30802477)
- asiatic acid inhibits the reaction [Glucose results in increased reactive oxygen species biosynthetic process], in Human Umbilical Vein Endothelial Cells (PMID 30802477)
- asiatic acid inhibits the reaction [Glutamic Acid results in increased reactive oxygen species biosynthetic process], in Neurons, Cell Line, Tumor (PMID 22447225)
- asiatic acid promotes the reaction [Carnosine inhibits the reaction [Glucose results in increased reactive oxygen species biosynthetic process]], in Human Umbilical Vein Endothelial Cells (PMID 30802477)
- Carnosine promotes the reaction [asiatic acid inhibits the reaction [Glucose results in increased reactive oxygen species biosynthetic process]], in Human Umbilical Vein Endothelial Cells (PMID 30802477)
- asiatic acid inhibits the reaction [Glucose affects regulation of mitochondrial membrane potential], in Human Umbilical Vein Endothelial Cells, Mitochondrial Membranes (PMID 30802477)
- asiatic acid inhibits the reaction [Glutamic Acid affects regulation of mitochondrial membrane potential], in Neurons, Cell Line, Tumor (PMID 22447225)
- [Carnosine co-treated with asiatic acid] inhibits the reaction [Glucose affects regulation of mitochondrial membrane potential], in Human Umbilical Vein Endothelial Cells, Mitochondrial Membranes (PMID 30802477)
